Organism: Homo sapiens
Source: miRTarBase
Content: experimentally tested microRNA to target interactions; genes are those of the organism named

Weak evidence from HITS-CLIP, PMID 19536157 (4):
ZNF417, TBC1D10B, NPTX2, MAN1C1

Weak evidence from HITS-CLIP, PMID 21572407 (1):
- SDK2 (sidekick cell adhesion molecule 2)

Weak evidence from HITS-CLIP, PMID 23313552 (5):
- COX6A1P2 (COX6A1 pseudogene 2)
- SOD2 (superoxide dismutase 2)
- COX6A1 (cytochrome c oxidase subunit 6A1)
- CYB561 (cytochrome b561)
- GPR137C (G protein-coupled receptor 137C)

Weak evidence from HITS-CLIP, PMID 23706177 (1):
- SAR1A (secretion associated Ras related GTPase 1A)

Weak evidence from HITS-CLIP, PMID 23824327 (11):
- ASAH2 (N-acylsphingosine amidohydrolase 2)
- AR (androgen receptor)
- RBMS2 (RNA binding motif single stranded interacting protein 2)
- SLC35E2A (solute carrier family 35 member E2A (pseudogene))
- ATF6 (activating transcription factor 6)
- PDE7A (phosphodiesterase 7A)
- ASAH2B (N-acylsphingosine amidohydrolase 2B)
- TMEM91 (transmembrane protein 91)
- NANOS1 (nanos C2HC-type zinc finger 1)
- PAPOLA (poly(A) polymerase alpha)
- SPECC1 (sperm antigen with calponin homology and coiled-coil domains 1)

Weak evidence from HITS-CLIP, PMID 24906430 (1):
MATCAP1

Weak evidence from HITS-CLIP, PMID 27418678 (1):
PRKAR2A

Weak evidence from PAR-CLIP, PMID 20371350 (9):
- BACH1 (BTB domain and CNC homolog 1)
- EXOC8 (exocyst complex component 8)
- GPR141 (G protein-coupled receptor 141)
- KCNB1 (potassium voltage-gated channel subfamily B member 1)
- KPNA1 (karyopherin subunit alpha 1)
- PEX26 (peroxisomal biogenesis factor 26)
- PTP4A1 (protein tyrosine phosphatase 4A1)
- SP1 (Sp1 transcription factor)
- TPCN2 (two pore segment channel 2)

Weak evidence from PAR-CLIP, PMID 21572407 (6):
- EIF4A3 (eukaryotic translation initiation factor 4A3)
- PIP5K1C (phosphatidylinositol-4-phosphate 5-kinase type 1 gamma)
- NUCKS1 (nuclear casein kinase and cyclin dependent kinase substrate 1)
- ZKSCAN8 (zinc finger with KRAB and SCAN domains 8)
- DDX3Y (DEAD-box helicase 3 Y-linked)
- HYCC1 (hyccin PI4KA lipid kinase complex subunit 1)

Weak evidence from PAR-CLIP, PMID 22012620 (10):
- BTRC (beta-transducin repeat containing E3 ubiquitin protein ligase)
- BUB1 (BUB1 mitotic checkpoint serine/threonine kinase)
- COA5 (cytochrome c oxidase assembly factor 5)
- HMGA1 (high mobility group AT-hook 1)
- LPGAT1 (lysophosphatidylglycerol acyltransferase 1)
- MRPL17 (mitochondrial ribosomal protein L17)
- RPRD2 (regulation of nuclear pre-mRNA domain containing 2)
- STX7 (syntaxin 7)
- TFAM (transcription factor A, mitochondrial)
- TMPRSS12 (transmembrane serine protease 12)

Weak evidence from PAR-CLIP, PMID 22100165 (1):
- RAD51B (RAD51 paralog B)

Weak evidence from PAR-CLIP, PMID 23446348 (2):
- MCM7 (minichromosome maintenance complex component 7)
- CCNB1IP1 (cyclin B1 interacting protein 1)

Weak evidence from PAR-CLIP, PMID 23592263 (30):
- ADAR (adenosine deaminase RNA specific)
- B3GALT5 (beta-1,3-galactosyltransferase 5)
- BCL2L2-PABPN1 (BCL2L2-PABPN1 readthrough)
- CHAC1 (ChaC glutathione specific gamma-glutamylcyclotransferase 1)
- DPH2 (diphthamide biosynthesis 2)
- E2F3 (E2F transcription factor 3)
- EFNA1 (ephrin A1)
- FEM1A (fem-1 homolog A)
- FN3K (fructosamine 3 kinase)
- GCDH (glutaryl-CoA dehydrogenase)
- GPR157 (G protein-coupled receptor 157)
- IDS (iduronate 2-sulfatase)
- KANSL1 (KAT8 regulatory NSL complex subunit 1)
- MAP3K2 (mitogen-activated protein kinase kinase kinase 2)
- MBD6 (methyl-CpG binding domain protein 6)
- NCKAP1 (NCK associated protein 1)
- NCOR2 (nuclear receptor corepressor 2)
- PABPN1 (poly(A) binding protein nuclear 1)
- PCBP1 (poly(rC) binding protein 1)
- PIN1 (peptidylprolyl cis/trans isomerase, NIMA-interacting 1)
- PNRC1 (proline rich nuclear receptor coactivator 1)
- PTPRE (protein tyrosine phosphatase receptor type E)
- RIF1 (replication timing regulatory factor 1)
- RPL22 (ribosomal protein L22)
- TIGD5 (tigger transposable element derived 5)
- TSPYL4 (TSPY like 4)
- UBTF (upstream binding transcription factor)
- VMA22 (vacuolar ATPase assembly factor VMA22)
- WNT7B (Wnt family member 7B)
- ZNF8 (zinc finger protein 8)

Weak evidence from PAR-CLIP, PMID 23708386 (1):
- IL5RA (interleukin 5 receptor subunit alpha)

Weak evidence from PAR-CLIP, PMID 24398324 (3):
FRK, PARP15, TMED4

Weak evidence from PAR-CLIP, PMID 26701625 (19):
TIMP1, SOCS7, NPTXR, STMP1, NTSR1, NCEH1, KMT2A, NUDT3, TRMU, SETD5, ELFN2, UBL5, RNF187, KIAA1143, CLEC17A, PLCD3, AKT1S1, MYH9, TPI1

Weak evidence from PAR-CLIP, PMID 27292025 (5):
- GIPC1 (GIPC PDZ domain containing family member 1)
- BCL10 (BCL10 immune signaling adaptor)
- SPATA2 (spermatogenesis associated 2)
- PRR13 (proline rich 13)
- CTDSP2 (CTD small phosphatase 2)

microRNA: hsa-miR-6871-5p
